Type: protein
Organism: Homo sapiens

Targets:
- [this protein] down-regulates BMPR1A (indirect). PMID 10564272
- [this protein] up-regulates the activity of HOXC8 by binding. PMID 10722652
- [this protein] up-regulates PELI1 by binding. PMID 19352540
- [this protein] up-regulates the activity of SMURF1 by binding. PMID 19561075
- [this protein] down-regulates the activity of MAP3K7 by binding. PMID 11737269
- [this protein] down-regulates NR2C2 by binding. PMID 11737269
- [this protein] down-regulates SMAD1 by binding; target in SMAD1/4. PMID 12857866
- [this protein] down-regulates SMAD1/4 (complex) by binding. PMID 12857866
- [this protein] down-regulates the activity of SMAD3 by binding. PMID 9892110
- [this protein] down-regulates the activity of SMAD4 by binding. PMID 22298955
- [this protein] down-regulates TAB1 by binding. PMID 11737269
- [this protein] destabilizes TBX6 by binding. PMID 19561075
- [this protein] down-regulates the activity of TGFBR1 by binding. PMID 20663871, PMID 9892110

Regulator: SMAD6
Identifier: O43541
Protein name: SMAD family member 6